Enzyme: biotin---[methylcrotonoyl-CoA-carboxylase] ligase
EC 6.3.4.11
Class: Ligases > Forming carbon-nitrogen bonds > Other carbon-nitrogen ligases
Systematic name: biotin:apo-[3-methylcrotonoyl-CoA:carbon-dioxide ligase (ADP-forming)] ligase (AMP-forming)
Also called: biotin-[methylcrotonoyl-CoA-carboxylase] synthetase; biotin-beta-methylcrotonyl coenzyme A carboxylase synthetase; beta-methylcrotonyl coenzyme A holocarboxylase synthetase; holocarboxylase-synthetase

Reaction
ATP + biotin + apo-[3-methylcrotonoyl-CoA:carbon-dioxide ligase (ADP-forming)] = AMP + diphosphate + [3-methylcrotonoyl-CoA:carbon-dioxide ligase (ADP-forming)]

Reactions in KEGG
ATP + Biotin <=> Diphosphate + Biotinyl-5'-AMP (R01074)
Biotinyl-5'-AMP + Apo-[carboxylase] <=> AMP + Holo-[carboxylase] (R05145)
ATP + Biotin + Apo-[3-methylcrotonoyl-CoA:carbon-dioxide ligase (ADP-forming)] <=> AMP + Diphosphate + [3-Methylcrotonoyl-CoA:carbon-dioxide ligase (ADP-forming)] (R04604)

Substrates
ATP; biotin; apo-[3-methylcrotonoyl-CoA:carbon-dioxide ligase (ADP-forming)]

Products
AMP; diphosphate; [3-methylcrotonoyl-CoA:carbon-dioxide ligase (ADP-forming)]

Pathways
Biotin metabolism (map00780)
Metabolic pathways (map01100)

Orthologs
biotin---protein ligase (HLCS, K01942): human HLCS; budding yeast BPL1; Arabidopsis HCS2, HCS1

History
EC 6.3.4.11 created 1972

References
Hopner T and Knappe J. [Synthesis of biotin in beta-methylcrotonyl-CoA-carboxylase by holocarboxylase synthetase] Biochem Z 342:190-206 (1965) PMID:5867144
